# References for The Inorganic Cation (H+/Na+,Li+,K+) Antiporter (ICA) Family (TC 2.A.135)

Meng, L., F. Meng, R. Zhang, Z. Zhang, P. Dong, K. Sun, J. Chen, W. Zhang, M. Yan, J. Li, H. Abdel-Motaal, and J. Jiang. (2017). Characterization of a novel two-component Na(Li, K)/H antiporter from Halomonas zhaodongensis. Sci Rep 7: 4221.